What do mechanotransduction, Hippo, Wnt, and TGFB have in common? YAP and TAZ as key orchestrating molecules in ocular health and disease
What do mechanotransduction, Hippo, Wnt, and TGFβ have in common? YAP and TAZ as key orchestrating molecules in ocular health and disease. Joshua T. Morgan, et al. Exp Eye Res. ;0:1-12. PMC3795947, Figure 3

Cell-cell contact can inhibit YAP/TAZ transcriptional activity both by sequestration to adherins junctions (AJ) in an α-catenin dependent fashion and through E-cadherin/catentin dependant activation of the Hippo pathway. Additionally, AMOT can sequester YAP/TAZ regardless of phosphorylation status. Note: This schematic is simplified to highlight the major factors in cell contact inhibition of YAP/TAZ.
